Automatic matches of the figure's words to Homo sapiens gene names (unchecked): EGFR, GRB2, GRP

Caption: Different subsystems and feedback loops are hierarchically organized to process the extracellular signal introduced by Growth Factor (GF). Red arrows indicate internal positive feedback loops. Green arrows represent the external feedback loops. Blue dashed lines and black dashed lines indicate the subsystems and the nucleus, respectively.
Paper: Dynamics and control of the ERK signaling pathway: Sensitivity, bistability, and oscillations. Yaman Arkun, et al. PLoS One. 2018;13(4):e0195513. PMC5891012, F1
Pathway figure: Dynamics and control of the ERK signaling pathway: Sensitivity, bistability, and oscillations
